Selenocysteine lyase (gene SCLY, UniProt Q96I15, HMDBP04824, locus 2q37.3); also called hSCL

Organism: Homo sapiens
Type: enzyme
EC: 4.4.1.16
Location: Cytoplasm; cytosol
General function: Involved in metabolic process
Specific function: Catalyzes the decomposition of L-selenocysteine to L-alanine and elemental selenium (By similarity).
Domains: Aminotran_5 (PF00266)

Reactions:
Selenocysteine + reduced acceptor = Hydrogen selenide + L-Alanine + acceptor (experimental data)
Selenocysteine + Reduced acceptor = Hydrogen selenide + L-Alanine + Acceptor (experimental data; R03599)
reaction R09366 (experimental data)

Associated metabolites:
Selenocysteine; L-Alanine; Hydrogen selenide; Pyridoxal 5'-phosphate; Se-Methylselenocysteine; Water; Pyruvic acid; Ammonia; Methaneselenol

Pathways:
Selenocompound metabolism (map00450); Selenocompound metabolism (map00450)

Gene Ontology:
Biological process: cellular amino acid metabolic process
Cellular component: cytosol
Function: catalytic activity; binding; cofactor binding; pyridoxal phosphate binding
Molecular function: pyridoxal phosphate binding; selenocysteine lyase activity; transferase activity
Process: metabolic process

References:
PMID 14702039, PMID 15815621, PMID 15489334, PMID 19413330, PMID 10692412, PMID 16874457